Organism: Homo sapiens

Complexes listed under this subunit:
[this subunit] x2 [PDB; PDB:9dff, PDB:9dft]

Subunit: ACAN